Organism: Staphylococcus aureus (strain Newman)

Sub-pathway: UMP from uracil
Step 1 of 1: Uracil phosphoribosyltransferase, gene upp (NWMN_2016), UniProt A6QIV6, EC 2.4.2.9
  UMP + diphosphate = 5-phospho-alpha-D-ribose 1-diphosphate + uracil [RHEA:13017]
  Cofactors: Mg(2+)
  Regulation: Allosterically activated by GTP.
  Function: Catalyzes the conversion of uracil and 5-phospho-alpha-D-ribose 1-diphosphate (PRPP) to UMP and diphosphate.
  Evidence for the pathway: by sequence model

Sub-pathway: UMP from uridine
Step 1 of 1: Uridine kinase, gene udk (NWMN_1512), UniProt A6QHF2, EC 2.7.1.48
  uridine + ATP = UMP + ADP + H(+) [RHEA:16825]
  cytidine + ATP = CMP + ADP + H(+) [RHEA:24674]
  Location: Cytoplasm
  Evidence for the pathway: by sequence model

Pathway: UMP biosynthesis via salvage pathway (pyrimidine metabolism) in Staphylococcus aureus (strain Newman).
